Organism: Salinispora tropica (strain ATCC BAA-916 / DSM 44818 / JCM 13857 / NBRC 105044 / CNB-440)

Sub-pathway: N-formimidoyl-L-glutamate from L-histidine
Step 3 of 3: Imidazolonepropionase, gene hutI (Strop_1107), UniProt A4X3X8, EC 3.5.2.7
  4-imidazolone-5-propanoate + H2O = N-formimidoyl-L-glutamate [RHEA:23660]
  Cofactors: Zn(2+), Fe(3+)
  Location: Cytoplasm
  Function: Catalyzes the hydrolytic cleavage of the carbon-nitrogen bond in imidazolone-5-propanoate to yield N-formimidoyl-L-glutamate. It is the third step in the universal histidine degradation pathway.
  Evidence for the pathway: by sequence model

Pathway: L-histidine degradation into L-glutamate (amino-acid degradation) in Salinispora tropica (strain ATCC BAA-916 / DSM 44818 / JCM 13857 / NBRC 105044 / CNB-440).
